# Glycine cleavage system H protein with lipoic acid modification (Glycine cleavage system H protein, mitochondrial, GCSH, UniProt P23434)

Organism: Homo sapiens
Modifications: (R)-lipoic acid on GCSH

## Function
The glycine cleavage system catalyzes the degradation of glycine. The H protein shuttles the methylamine group of glycine from the P protein to the T protein.